MNXR151003: reaction in the MetaNetX namespace

Reaction: adenine (MNXM168) + Ribosylhopane (MNXM740414) = Adenosylhopane (MNXM741747) + H2O (WATER)
Mass and charge balanced.
Compounds:
- adenine (MNXM168; chebi:16708), C5H5N5, charge 0, SMILES NC1=C2N=CNC2=NC=N1
- Ribosylhopane (MNXM740414; keggC:C21118), C35H60O4, charge 0, SMILES C[C@H](CC[C@H]1OC(O)[C@H](O)[C@@H]1O)[C@H]1CC[C@]2(C)[C@H]3CC[C@@H]4[C@@]5(C)CCCC(C)(C)[C@@H]5CC[C@@]4(C)[C@]3(C)CC[C@@H]12
- Adenosylhopane (MNXM741747; keggC:C21117), C40H63N5O3, charge 0, SMILES C[C@H](CC[C@H]1O[C@@H](N2C=NC3=C2N=CN=C3N)[C@H](O)[C@@H]1O)[C@H]1CC[C@]2(C)[C@H]3CC[C@@H]4[C@@]5(C)CCCC(C)(C)[C@@H]5CC[C@@]4(C)[C@]3(C)CC[C@@H]12
- H2O (WATER; mnx:WATER), H2O, charge 0, SMILES [H]O[H]

The same reaction in each source database:
- KEGG R11113: Adenosylhopane + H2O <=> Ribosylhopane + Adenine
